DNA ligase IV
Organism: Saccharomyces cerevisiae S288C
Source: CYC2008 curated catalogue

Subunits:
1. DNL4
2. LIF1

Method: Two-hybrid
References: PMID 17567543